O-Glycan biosynthesis in Chlamydomonas reinhardtii
Subsystem of Chang2011_MetabolicNetworkReconstruction_ChlamydomonasReinhardtii (BioModels MODEL1106200000), a genome-scale metabolic model of Chlamydomonas reinhardtii. It holds 23 reactions and 10 genes.

- trans-4-Hydroxy-L-proline (protein-linked) + UDP-galactose -> Hyp(4-a1)Gal + UDP in the Golgi Apparatus. UDP-galactose:hydroxyproline 1,4-alpha-D-galactosyltransferase, encoded by CRv4_Au5.s16.g6387.t1.
- trans-4-Hydroxy-L-proline (protein-linked) + UDP-L-arabinose -> Hyp(4-b1)Ara + UDP in the Golgi Apparatus. UDP-arabinose:hydroxyproline 1,4-beta-L-arabinosyltransferase, no gene assigned.
- Hyp(4-b1)Ara + UDP-galactose -> Hyp(4-b1)Ara(2-a1)Gal + UDP in the Golgi Apparatus. UDP-galactose:O-glycan 1,2-alpha-D-galactosyltransferase (4hproaragal), encoded by CRv4_Au5.s16.g6387.t1.
- Hyp(4-b1)Ara + UDP-L-arabinose -> Hyp(4-b1)Ara(2-b1)Ara + UDP in the Golgi Apparatus. UDP-arabinose:O-glycan 1,2-beta-L-arabinosyltransferase (4hproaraara), no gene assigned.
- Hyp(4-b1)Ara(2-b1)Ara + UDP-galactose -> Hyp(4-b1)Ara(2-b1)Ara(2-a1)Gal + UDP in the Golgi Apparatus. UDP-galactose:O-glycan 1,2-alpha-D-galactosyltransferase (4hproaraaragal), encoded by CRv4_Au5.s16.g6387.t1.
- Hyp(4-b1)Ara(2-b1)Ara(2-a1)Gal + UDP-galactose -> Hyp(4-b1)Ara[(2-b1)Ara(2-a1)Gal](3-a1)Gal + UDP in the Golgi Apparatus. UDP-galactose:O-glycan 1,3-alpha-D-galactosyltransferase (4hproara(aragal)gal), encoded by CRv4_Au5.s16.g6387.t1.
- Hyp(4-b1)Ara[(2-b1)Ara(2-a1)Gal](3-a1)Gal + UDP-L-arabinose -> Hyp(4-b1)Ara[(2-b1)Ara(2-a1)Gal(2-b1)Ara](3-a1)Gal + UDP in the Golgi Apparatus. UDP-arabinose:O-glycan 1,2-beta-L-arabinosyltransferase (4hproara(aragalara)gal), no gene assigned.
- Hyp(4-b1)Ara[(2-b1)Ara(2-a1)Gal](3-a1)Gal + UDP-L-arabinose -> Hyp(4-b1)Ara[(2-b1)Ara(2-a1)Gal](3-a1)Gal(2-b1)Ara + UDP in the Golgi Apparatus. UDP-arabinose:O-glycan 1,2-beta-L-arabinosyltransferase (4hproara(aragal)galara), no gene assigned.
- Hyp(4-b1)Ara(2-b1)Ara(2-a1)Gal + UDP-galactose -> Hyp(4-b1)Ara(2-b1)Ara[(2-a1)Gal](3-a1)Gal + UDP in the Golgi Apparatus. UDP-galactose:O-glycan 1,3-alpha-D-galactosyltransferase (4hproaraara(gal)gal), encoded by CRv4_Au5.s16.g6387.t1.
- Hyp(4-b1)Ara(2-b1)Ara[(2-a1)Gal](3-a1)Gal + S-Adenosyl-L-methionine -> Hyp(4-b1)Ara(2-b1)Ara[(2-a1)Gal](3-a1)MeGal + S-Adenosyl-L-homocysteine + H+ in the Golgi Apparatus. S-Adenosyl-L-methionine:O-galactoglycan 6-methyltransferase (4hproaraara(gal)megal), no gene assigned.
- Hyp(4-b1)Ara(2-b1)Ara(2-a1)Gal + UDP-L-arabinose -> Hyp(4-b1)Ara(2-b1)Ara(2-a1)Gal(5-b1)Ara + UDP in the Golgi Apparatus. UDP-arabinose:O-glycan 1,5-beta-L-arabinosyltransferase (4hproaraaragalara), no gene assigned.
- Hyp(4-b1)Ara(2-b1)Ara(2-a1)Gal(5-b1)Ara + UDP-galactose -> Hyp(4-b1)Ara[(2-b1)Ara(2-a1)Gal(2-b1)Ara](3-a1)Gal + UDP in the Golgi Apparatus. UDP-galactose:O-glycan 1,3-alpha-D-galactosyltransferase (4hproara(aragalara)gal), encoded by CRv4_Au5.s16.g6387.t1.
- Hyp(4-b1)Ara(2-b1)Ara(2-a1)Gal(5-b1)Ara + S-Adenosyl-L-methionine -> Hyp(4-b1)Ara(2-b1)Ara(2-a1)Gal(5-b1)MeAra + S-Adenosyl-L-homocysteine + H+ in the Golgi Apparatus. S-Adenosyl-L-methionine:O-arabinoglycan 3-methyltransferase (4hproaraaragalmeara), no gene assigned.
- Hyp(4-b1)Ara(2-b1)Ara(2-a1)Gal + S-Adenosyl-L-methionine -> Hyp(4-b1)Ara(2-b1)Ara(2-a1)MeGal + S-Adenosyl-L-homocysteine + H+ in the Golgi Apparatus. S-Adenosyl-L-methionine:O-galactoglycan 6-methyltransferase (4hproaraaramegal), no gene assigned.
- Hyp(4-b1)Ara(2-b1)Ara + UDP-galactose -> Hyp(4-b1)Ara[(2-b1)Ara](3-a1)Gal + UDP in the Golgi Apparatus. UDP-galactose:O-glycan 1,3-alpha-D-galactosyltransferase (4hproara(ara)gal), encoded by CRv4_Au5.s16.g6387.t1.
- Hyp(4-b1)Ara[(2-b1)Ara](3-a1)Gal + UDP-galactose -> Hyp(4-b1)Ara[(2-b1)Ara(2-a1)Gal](3-a1)Gal + UDP in the Golgi Apparatus. UDP-galactose:O-glycan 1,2-alpha-D-galactosyltransferase (4hproara(aragal)gal), encoded by CRv4_Au5.s16.g6387.t1.
- Hyp(4-b1)Ara[(2-b1)Ara](3-a1)Gal + UDP-L-arabinose -> Hyp(4-b1)Ara[(2-b1)Ara](3-a1)Gal(2-b1)Ara + UDP in the Golgi Apparatus. UDP-arabinose:O-glycan 1,2-beta-L-arabinosyltransferase (4hproara(ara)galara), no gene assigned.
- Hyp(4-b1)Ara[(2-b1)Ara](3-a1)Gal(2-b1)Ara + UDP-galactose -> Hyp(4-b1)Ara[(2-b1)Ara](3-a1)Gal(2-b1)Ara(2-a1)Gal + UDP in the Golgi Apparatus. UDP-galactose:O-glycan 1,2-alpha-D-galactosyltransferase (4hproara(ara)galaragal), encoded by CRv4_Au5.s16.g6387.t1.
- Hyp(4-b1)Ara[(2-b1)Ara](3-a1)Gal(2-b1)Ara + UDP-galactose -> Hyp(4-b1)Ara[(2-b1)Ara(2-a1)Gal](3-a1)Gal(2-b1)Ara + UDP in the Golgi Apparatus. UDP-galactose:O-glycan 1,2-alpha-D-galactosyltransferase (4hproara(aragal)galara), encoded by CRv4_Au5.s16.g6387.t1.
- Hyp(4-b1)Ara(2-b1)Ara + UDP-L-arabinose -> Hyp(4-b1)Ara(2-b1)Ara(2-b1)Ara + UDP in the Golgi Apparatus. UDP-arabinose:O-glycan 1,2-beta-L-arabinosyltransferase (4hproaraaraara), no gene assigned.
- Hyp(4-b1)Ara(2-b1)Ara(2-b1)Ara + UDP-galactose -> Hyp(4-b1)Ara(2-b1)Ara(2-b1)Ara(2-a1)Gal + UDP in the Golgi Apparatus. UDP-galactose:O-glycan 1,2-alpha-D-galactosyltransferase (4hproaraaraaragal), encoded by CRv4_Au5.s16.g6387.t1.
- Hyp(4-b1)Ara(2-b1)Ara(2-b1)Ara + UDP-galactose -> Hyp(4-b1)Ara(2-b1)Ara[(2-b1)Ara](3-a1)Gal + UDP in the Golgi Apparatus. UDP-galactose:O-glycan 1,3-alpha-D-galactosyltransferase (4hproaraara(ara)gal), encoded by CRv4_Au5.s16.g6387.t1.
- 2-Oxoglutarate + O2 + L-Proline -> trans-4-Hydroxy-L-proline (protein-linked) + CO2 + Succinate in the cytosol. prolyl 4-hydroxylase (EC 1.14.11, 1.14.11.2), encoded by CRv4_Au5.s1.g1265.t1 or CRv4_Au5.s10.g503.t1 or CRv4_Au5.s10.g832.t1 or CRv4_Au5.s11.g2702.t1 or CRv4_Au5.s2.g8491.t1 or CRv4_Au5.s3.g10359.t2 or CRv4_Au5.s3.g11339.t1 or CRv4_Au5.s5.g12237.t1 or CRv4_Au5.s8.g14848.t1.

Genes: CRv4_Au5.s16.g6387.t1, CRv4_Au5.s1.g1265.t1, CRv4_Au5.s10.g503.t1, CRv4_Au5.s10.g832.t1, CRv4_Au5.s11.g2702.t1, CRv4_Au5.s2.g8491.t1, CRv4_Au5.s3.g10359.t2, CRv4_Au5.s3.g11339.t1, CRv4_Au5.s5.g12237.t1, CRv4_Au5.s8.g14848.t1